Curated model of A. baumannii ATCC 19606 (BioModels MODEL2406250008): Tetracycline biosynthesis
Organism: Acinetobacter baumannii ATCC 19606 = CIP 70.34 = JCM 6841
1 reaction and 6 genes.

reaction | equation | compartment | EC | gene rule | PMID
R00742: Acetyl-CoA:carbon-dioxide ligase (ADP-forming) | Acetyl-CoA + ATP + HCO3- -> Malonyl-CoA + ADP + Orthophosphate | cytoplasm | 6.4.1.2 | (PROKKA_02610 or PROKKA_01722 or PROKKA_02609 or PROKKA_00534) and (PROKKA_03741 or PROKKA_02609 or PROKKA_03601) | -

Genes: PROKKA_02610, PROKKA_01722, PROKKA_02609, PROKKA_00534, PROKKA_03741, PROKKA_03601